LINC01100 (Homo sapiens): relations recorded in Comparative Toxicogenomics Database

LINC01100 is affected by benzo[e]pyrene [PMID 30157460]; methapyrilene [PMID 30157460].